Organism: Mus musculus

Receptors in cell-cell communication lists:
Alk (ALK tyrosine kinase receptor): listed by Baccin 2020, Cain 2020, CellChatDB v2, CellTalkDB, ConnectomeDB2025, LIANA mouse consensus, NicheNet v1, OmniPath ligrecextra, Skelly 2018, Yuzwa 2016; MK signalling; secreted signaling; inferred from the human pair; stimulation; GrowthFactor; secreted ligand; curators' verdict: not expressed; PMID 19459784, 24125182, 12122009, 23331499
Ptprz1 (Receptor-type tyrosine-protein phosphatase zeta): listed by Baccin 2020, Cain 2020, CellChatDB v2, CellTalkDB, ConnectomeDB2025, LIANA mouse consensus, NicheNet v1, OmniPath ligrecextra, Skelly 2018, Yuzwa 2016; MK signalling; secreted signaling; inferred from the human pair; GrowthFactor; secreted ligand; curators' verdict: correct; PMID 28356350, 21185956, 10212223, 16713569
Lrp1 (Prolow-density lipoprotein receptor-related protein 1): listed by Baccin 2020, Cain 2020, CellChatDB v2, CellTalkDB, ConnectomeDB2025, LIANA mouse consensus, NicheNet v1, Skelly 2018, Yuzwa 2016; MK signalling; secreted signaling; inferred from the human pair; predicted; GrowthFactor; secreted ligand; curators' verdict: correct; PMID 28356350, 10772929
Sdc1 (Syndecan-1): listed by Baccin 2020, Cain 2020, CellChatDB v2, ConnectomeDB2025, LIANA mouse consensus, NicheNet v1, OmniPath ligrecextra, Skelly 2018; MK signalling; secreted signaling; inferred from the human pair; predicted; GrowthFactor; secreted ligand; curators' verdict: correct; PMID 28356350, 15226297, 9089390, 16713569
Sdc4 (Syndecan-4): listed by Baccin 2020, Cain 2020, CellChatDB v2, ConnectomeDB2025, LIANA mouse consensus, NicheNet v1, OmniPath ligrecextra, Skelly 2018; MK signalling; secreted signaling; inferred from the human pair; predicted; GrowthFactor; secreted ligand; curators' verdict: correct; PMID 28356350, 15226297, 8621465, 16713569
Sdc3 (Syndecan-3): listed by Baccin 2020, Cain 2020, ConnectomeDB2025, LIANA mouse consensus, NicheNet v1, OmniPath ligrecextra, Skelly 2018; inferred from the human pair; predicted; GrowthFactor; secreted ligand; curators' verdict: correct; PMID 9089390, 16713569
Lrp2 (Low-density lipoprotein receptor-related protein 2): listed by Baccin 2020, Cain 2020, LIANA mouse consensus, NicheNet v1, Skelly 2018, Yuzwa 2016; predicted; GrowthFactor; secreted ligand; curators' verdict: not expressed; PMID 10772929
Tspan1 (Tetraspanin-1): listed by Baccin 2020, Cain 2020, ConnectomeDB2025, LIANA mouse consensus, OmniPath ligrecextra, Skelly 2018; inferred from the human pair; GrowthFactor; secreted ligand; curators' verdict: not expressed; PMID 18851943
Itgb1 (Integrin beta-1): listed by Cain 2020, CellTalkDB, ConnectomeDB2025, OmniPath ligrecextra, Skelly 2018; inferred from the human pair; PMID 21185956, 15466886, 32196115
Ptprb (Receptor-type tyrosine-protein phosphatase beta): listed by Cain 2020, Ding 2016, NicheNet v1, OmniPath ligrecextra, Skelly 2018; PMID 16713569
Itga6 (Integrin alpha-6): listed by Cain 2020, ConnectomeDB2025, OmniPath ligrecextra, Skelly 2018; inferred from the human pair; PMID 15466886, 32196115
Gpc2 (Glypican-2): listed by Cain 2020, LIANA mouse consensus, OmniPath ligrecextra; PMID 32196115
Itga4 (Integrin alpha-4): listed by Cain 2020, ConnectomeDB2025, Skelly 2018; inferred from the human pair; PMID 15466886
Notch2 (Neurogenic locus notch homolog protein 2): listed by ConnectomeDB2025, LIANA mouse consensus, NicheNet v1; inferred from the human pair; predicted; PMID 18469519
Itga4+Itgb1: listed by CellChatDB v2, LIANA mouse consensus; MK signalling; secreted signaling; PMID 28356350
Itga6+Itgb1: listed by CellChatDB v2, LIANA mouse consensus; MK signalling; secreted signaling; PMID 28356350
Ncl: listed by CellChatDB v2, LIANA mouse consensus; MK signalling; secreted signaling; PMID 28356350
Sdc2 (Syndecan-2): listed by CellChatDB v2, LIANA mouse consensus; MK signalling; secreted signaling; PMID 28356350
A0A0R4J0I9: listed by OmniPath ligrecextra; PMID 10772929, 28356350, 16713569
Itgb2 (Integrin beta-2): listed by Baccin 2020; GrowthFactor; secreted ligand; curators' verdict: correct; PMID 24458438
Lrp6 (Low-density lipoprotein receptor-related protein 6): listed by CellTalkDB; PMID 21185956
Ncam1 (Neural cell adhesion molecule 1): listed by NicheNet v1; predicted
Q792F9: listed by OmniPath ligrecextra; PMID 32196115, 15466886
Rnf167 (E3 ubiquitin-protein ligase RNF167): listed by ConnectomeDB2025; inferred from the human pair; PMID 36178190
Sorl1 (Sortilin-related receptor): listed by LIANA mouse consensus

Ligand: Mdk
Protein name: Midkine